SATB2
Organism: Homo sapiens
Identifier: Q9UPW6
Protein name: DNA-binding protein SATB2

Regulation collected from pathway and interaction resources:
1. CREB1 (Cyclic AMP-responsive element-binding protein 1) activates SATB2 [SPIKE; PMID 20864035]
2. PIAS1 (E3 SUMO-protein ligase PIAS1) inhibits SATB2 [HPRD, HPRD-phos, SIGNOR; PMID 14701874]
3. AR (Androgen receptor) regulates transcription of SATB2 [HTRIdb; PMID 20610535]
4. FOXP3 (Forkhead box protein P3) regulates transcription of SATB2 [HTRIdb; PMID 20554955]
5. SMAD1 (SMAD family member 1) induces transcription of SATB2 [SIGNOR; PMID 22219353]
6. SMAD5 (SMAD family member 5) induces transcription of SATB2 [SIGNOR; PMID 22219353]
7. hsa-miR-31 targets the mRNA of SATB2 [miRTarBase, miRecords; PMID 20980827, 24386467, 24565840, 27593563, 34074322]
8. hsa-miR-187 targets the mRNA of SATB2 [miRTarBase; PMID 36517907]
9. hsa-miR-31* targets the mRNA of SATB2 [miRecords; PMID 20980827]
10. hsa-miR-4270 targets the mRNA of SATB2 [miRTarBase; PMID 32504285]
11. hsa-miR-449 targets the mRNA of SATB2 [miRTarBase; PMID 33787491]
12. Sumoylation at Lys233 by PIAS1 [HPRD, SIGNOR; PMID 14701874]
13. Sumoylation at Lys350 by PIAS1 [HPRD, SIGNOR; PMID 14701874]
14. Binding partners, no direction known: HDAC1 [BioGRID, HINT; PMID 18333962, 35271311]

Intercellular roles and location: intracellular